Organism: not recorded
EC: 2.8.2.-

## Reactions catalysed
Phosphoadenosine phosphosulfate + Chondroitin => Adenosine 3',5'-diphosphate + Chondroitin 4-sulfate

Enzyme or complex: Carbohydrate sulfotransferase 11 (Carbohydrate sulfotransferase, 152851_at, UniProt Q95T50)